# CRLF2
Type: protein
Organism: Homo sapiens
Identifier: Q9HC73
Protein name: Cytokine receptor-like factor 2

Curated causal relations that act on it:
1. TSLP (Thymic stromal lymphopoietin) up-regulates CRLF2 by binding.
  Evidence (PMID 11418668; Homo sapiens, T-lymphocyte, monocyte): Human tslp is proposed to signal through a heterodimeric receptor complex that consists of a new member of the hemopoietin family termed human tslp receptor and the il-7r alpha-chain.